Homeostasis, regeneration and tumour formation in the mammalian epidermis
Homeostasis, regeneration and tumour formation in the mammalian epidermis. Daria Belokhvostova, et al. Int J Dev Biol. 2018;62(6-7-8):571-582. PMC6103439, F5

Components of the extracellular matrix (ECM), such as collagens and fibronectin, interact with cell surface integrins and cadherins. Depending on which surface molecule they interact with, the cancer hallmarks (uncontrolled proliferation, invasiveness and epithelial-to-mesenchymal transition (EMT)) can either be activated or repressed. Activation of the MAPK/PI3K pathway, mediated by integrin stimulation, facilitates nuclear translocation of β-catenin, resulting in EMT and increased invasiveness. EMT is also induced by TGFβ signalling, through collagen- and fibronectin-integrin associations. Other stimuli, including secreted cytokines, can contribute to cell transformation. For example, YAP signalling is activated by IL-5, in turn causing increased proliferation and loss of contact-dependent growth inhibition, which is typical behaviour associated with cancer cells.

Possible Homo sapiens genes, matched automatically to the figure's text: CDH1, CTNNB1, GSK3B, MMP2, IL6
